Organism: Xenopus laevis (African clawed frog)

Sub-pathway: CDP-diacylglycerol from sn-glycerol 3-phosphate
Step 1 of 3: Glycerol-3-phosphate acyltransferase 3, gene gpat3, UniProt Q68F37, EC 2.3.1.15, 2.3.1.51
  sn-glycerol 3-phosphate + an acyl-CoA => a 1-acyl-sn-glycero-3-phosphate + CoA [RHEA:15325]
  a 1-acyl-sn-glycero-3-phosphate + an acyl-CoA => a 1,2-diacyl-sn-glycero-3-phosphate + CoA [RHEA:19709]
  dodecanoyl-CoA + sn-glycerol 3-phosphate => 1-dodecanoyl-sn-glycerol 3-phosphate + CoA [RHEA:35727]
  sn-glycerol 3-phosphate + hexadecanoyl-CoA => 1-hexadecanoyl-sn-glycero-3-phosphate + CoA [RHEA:35723]
  sn-glycerol 3-phosphate + (9Z)-octadecenoyl-CoA => 1-(9Z-octadecenoyl)-sn-glycero-3-phosphate + CoA [RHEA:37199]
  (9Z,12Z)-octadecadienoyl-CoA + sn-glycerol 3-phosphate => 1-(9Z,12Z)-octadecadienoyl-sn-glycero-3-phosphate + CoA [RHEA:37203]
  1-tetradecanoyl-sn-glycerol 3-phosphate + (9Z)-octadecenoyl-CoA => 1-tetradecanoyl-2-(9Z)-octadecenoyl-sn-glycero-3-phosphate + CoA [RHEA:37187]
  1-hexadecanoyl-sn-glycero-3-phosphate + (9Z)-octadecenoyl-CoA => 1-hexadecanoyl-2-(9Z-octadecenoyl)-sn-glycero-3-phosphate + CoA [RHEA:33187]
  1-(9Z-octadecenoyl)-sn-glycero-3-phosphate + (9Z)-octadecenoyl-CoA => 1,2-di-(9Z-octadecenoyl)-sn-glycero-3-phosphate + CoA [RHEA:37131]
  1-(6Z,9Z,12Z-octadecatrienoyl)-sn-glycero-3-phosphate + (9Z)-octadecenoyl-CoA => (6Z,9Z,12Z)-octadecatrienoyl-2-(9Z)-octadecenoyl-sn-glycero-3-phosphate + CoA [RHEA:37179]
  1-(9Z,12Z,15Z)-octadecatrienoyl-sn-glycero-3-phosphate + (9Z)-octadecenoyl-CoA => 1-(9Z,12Z,15Z)-octadecatrienoyl-2-(9Z)-octadecenoyl-sn-glycero-3-phosphate + CoA [RHEA:37139]
  1-(9Z-octadecenoyl)-sn-glycero-3-phosphate + tetradecanoyl-CoA => 1-(9Z)-octadecenoyl-2-tetradecanoyl-sn-glycero-3-phosphate + CoA [RHEA:37171]
  1-(9Z-octadecenoyl)-sn-glycero-3-phosphate + hexadecanoyl-CoA => 1-(9Z)-octadecenoyl-2-hexadecanoyl-sn-glycero-3-phosphate + CoA [RHEA:37143]
  1-(9Z-octadecenoyl)-sn-glycero-3-phosphate + octadecanoyl-CoA => 1-(9Z-octadecenoyl)-2-octadecanoyl-sn-glycero-3-phosphate + CoA [RHEA:37147]
  1-(9Z-octadecenoyl)-sn-glycero-3-phosphate + (9Z,12Z)-octadecadienoyl-CoA => 1-(9Z)-octadecenoyl-2-(9Z,12Z)-octadecadienoyl-sn-glycero-3-phosphate + CoA [RHEA:37159]
  1-(5Z,8Z,11Z,14Z-eicosatetraenoyl)-sn-glycero-3-phosphate + (9Z)-octadecenoyl-CoA => 1-(5Z,8Z,11Z,14Z)-eicosatetraenoyl-2-(9Z)-octadecenoyl-sn-glycero-3-phosphate + CoA [RHEA:37455]
  Location: Endoplasmic reticulum membrane; Multi-pass membrane protein
Step 3 of 3: Phosphatidate cytidylyltransferase, mitochondrial, gene tamm41, UniProt Q6DJM2, EC 2.7.7.41
  a 1,2-diacyl-sn-glycero-3-phosphate + CTP + H(+) = a CDP-1,2-diacyl-sn-glycerol + diphosphate [RHEA:16229]
  Cofactors: Mg(2+)
  Location: Mitochondrion inner membrane; Peripheral membrane protein; Matrix side
  Function: Catalyzes the conversion of phosphatidic acid (PA) to CDP-diacylglycerol (CDP-DAG), an essential intermediate in the synthesis of phosphatidylglycerol, cardiolipin and phosphatidylinositol.
  Evidence for the pathway: by similarity

Pathway: CDP-diacylglycerol biosynthesis (phospholipid metabolism) in Xenopus laevis (African clawed frog).
